Data on one enzyme class from the literature (BRENDA) (part 3 of 5)
Reaction: citrate = cis-aconitate + H2O
Natural substrates and products in Zea mays: cytoplasmic aconitase/iron regulatory protein 1 homolog is up-regulated in the pulvinus bundle sheath cells after gravistimulation in presence of H2O2 and ascorbic acid, overview. Reactive oxygen species levels increase rapidly in gravistimulated maize pulvini [Clore 2008]
Substrates and products in Zea mays: citrate <=> isocitrate [Eprintsev 2015]; isocitrate <=> citrate [Eprintsev 2015]
Inhibitors (-) in Zea mays: fumarate [Eprintsev 2015]; glyoxylate [Eprintsev 2015]; malate [Eprintsev 2015]; succinate [Eprintsev 2015]; trans-aconitate [Eprintsev 2015]
Ki in Zea mays: 0.18 mM for trans-aconitate (substrate isocitrate, isoform Aco1, pH 8.0, 25°C) [Eprintsev 2015]; 0.25 mM for trans-aconitate (substrate isocitrate, isoform Aco4, pH 8.0, 25°C) [Eprintsev 2015]; 0.26 mM for trans-aconitate (substrate citrate, isoform Aco1, pH 8.0, 25°C) [Eprintsev 2015]; 0.39 mM for trans-aconitate (substrate citrate, isoform Aco4, pH 8.0, 25°C) [Eprintsev 2015]; 0.41 mM for fumarate (isoform Aco1, pH 8.0, 25°C) [Eprintsev 2015]; 0.58 mM for succinate (isoform Aco1, pH 8.0, 25°C) [Eprintsev 2015]; 0.58 mM for fumarate (isoform Aco4, pH 8.0, 25°C) [Eprintsev 2015]; 0.68 mM for glyoxylate (isoform Aco1, pH 8.0, 25°C) [Eprintsev 2015]; 0.68 mM for succinate (isoform Aco4, pH 8.0, 25°C) [Eprintsev 2015]; 0.71 mM for malate (isoform Aco1, pH 8.0, 25°C) [Eprintsev 2015]; 0.72 mM for glyoxylate (isoform Aco4, pH 8.0, 25°C) [Eprintsev 2015]; 0.95 mM for malate (isoform Aco4, pH 8.0, 25°C) [Eprintsev 2015]
KM in Zea mays: 1.49 mM for isocitrate (isoform Aco1, pH 8.0, 25°C) [Eprintsev 2015]; 1.68 mM for isocitrate (isoform Aco4, pH 8.0, 25°C) [Eprintsev 2015]; 9.5 mM for citrate (isoform Aco4, pH 8.0, 25°C) [Eprintsev 2015]; 21.1 mM for citrate (isoform Aco1, pH 8.0, 25°C) [Eprintsev 2015]
Specific activity in Zea mays: 3.95 µmol/min/mg (isoform Aco4, pH 8.0, 25°C) [Eprintsev 2015]; 4.06 µmol/min/mg (isoform Aco1, pH 8.0, 25°C) [Eprintsev 2015]
Localisation in Zea mays: cytosol (cytoplasmic aconitase) [Clore 2008]; cytosol (isoform Aco1) [Eprintsev 2015]; cytosol (isoform Aco4) [Eprintsev 2015]
Source tissue in Zea mays: stem (pulvinus bundle sheath cells) [Clore 2008]; scutellum (highest activity of both forms of aconitase on the 4th day of germination, then the activity and expression of the cytosolic form sharply decreases, while those of the mitochondrial form decrease more slowly) [Eprintsev 2015]
pH optimum in Zea mays: 7.5 (mitchondrial isoform Aco1) [Eprintsev 2015]; 8 (cytosolic isoform Aco4) [Eprintsev 2015]
Cloning in Zea mays: cytoplasmic aconitase/iron regulatory protein 1 expression analysis, overview [Clore 2008]
Purification in Zea mays: both isoforms Aco1 and Aco4 [Eprintsev 2015]
Natural substrates and products in Saccharomyces cerevisiae: in cytosol the enzyme participates in the glyoxylate shunt, in mitochondria the enzyme participates in the tricarboxylic acid cycle [Regev-Rudzki 2005]
Substrates and products in Saccharomyces cerevisiae: enzyme binds to both ds- and ssDNA, with a preference for GC-containing sequences. It protects mitochondrial DNA from excessive accumulation of point mutations and ssDNA breaks and suppresses reductive recombination of mitochondrial DNA; products: (not stated) [Chen 2007]; citrate -> cis-aconitate + H2O [Gupta 2010]; isocitrate -> cis-aconitate + H2O [Gupta 2009]
Metals and ions in Saccharomyces cerevisiae: Fe2+ [Lin 2008]
Activators (+) in Saccharomyces cerevisiae: Fe4-S4 cluster active enzyme contains an iron-sulfur cluster [Gupta 2010]
Inhibitors (-) in Saccharomyces cerevisiae: Oxalomalate (competitive) [Pickworth Glusker 1971]
Function in Saccharomyces cerevisiae: physiological function aconitase is destabilized in the absence of the Fe4S4 cluster. Apo-form has higher surface hydrophobicity than the holo-form. The lower ground state stability and higher solvent exposed hydrophobic surface of the apo-form makes it aggregation prone. Binding of apo-aconitase to GroEL (molecular chaperone) not only rescues it from the aggregation, but also assists in the final stage of maturation by orienting the cluster insertion site of GroEL bound apo-protein [Gupta 2010]; physiological function (a zinc hyper-tolerant deletion mutant, which lacks the Pif1 DNA helicase, shows increased iron accumulation, redistribution of the aconitase protein to mitochondria, and also a loss of aconitase activity, despite normal Aco1 protein levels being present. Lack of Aco1 enzymatic activity in mitochondria, citrate accumulation and lack of activity of [Fe-S] enzymes, e.g. succinate dehydrogenase, appear to be direct molecular indicators of increased zinc tolerance) [Guirola 2014]; physiological function (the aconitase N and C-terminal domains interact and this interaction is important for efficient aconitase posttranslational import into mitochondria and for aconitase dual targeting to mitochondria and cytosol. The C-terminal domain may have a chaperone-like function towards the N-terminal domains, which can be modulated by cytosolic Hsp70 protein Ssa1/2) [Ben-Menachem 2018]
Localisation in Saccharomyces cerevisiae: cytosol [Regev-Rudzki 2005]; mitochondrion [Regev-Rudzki 2005, Gupta 2006, Lin 2008]; mitochondrion enzyme is a component of mitochondrial DNA nucleoids [Chen 2007]; cytosol (aconitase in yeast is a single translation product, which is dual targeted and distributed between the mitochondria and the cytosol by a unique mechanism involving reverse translocation, dual localization, detailed overview) [Ben-Menachem 2011]; mitochondrion (aconitase in yeast is a single translation product, which is dual targeted and distributed between the mitochondria and the cytosol by a unique mechanism involving reverse translocation, dual localization, detailed overview) [Ben-Menachem 2011]; subcellular localization study, overview. All mutant aconitase protein molecules are partially imported into mitochondria, then the N-terminal mitochondrial targeting sequence is cleaved off by the mitochondrial processing peptidase. After the cleavage, a subpopulation of the protein molecules moves back into the cytosol by reverse translocation. The aconitase C-terminal domain confers dual targeting [Ben-Menachem 2011]; cytosol (localized both to the cytosol and mitochondria by a reverse translocation mechanism) [Ben-Menachem 2018]; mitochondrion (localized both to the cytosol and mitochondria by a reverse translocation mechanism) [Ben-Menachem 2018]
Post-translational modification in Saccharomyces cerevisiae: side-chain modification (traces of carbohydrate of less than 1%) [Scholze 1983]
Variants in Saccharomyces cerevisiae: overexpression of enzyme in Escherichia coli. Presence of co-expressed GroEL reduces the aconitase over-expression drastically, however, exogenous GroEL and GroES together compensate this reduction. For over-expressing cells, growth-rate decreases by 30% at 25°C, however, in presence of co-expressed GroEL and GroES the growth rate of aconitase producing cells is enhanced by 30% at 37°C [Gupta 2006]; transgenic expression of yeast enzyme in Bacillus subtilis aconitase null mutant restores aconitase activity and glutamate prototrophy, but only partially restores sporulation. Late sporulation gene expression in the transgenic strain is delayed [Serio 2006b]; the gene aco1 deficient mutant aco1DELTA shares several growth phenotypes as well as patterns of specific protein expression with a Saccharomyces cerevisiae mutants lacking mitochondrial NAD+-specific isocitrate dehydrogenase idhDELTA, these phenotypes are eliminated by co-disruption of the CIT1 gene encoding mitochondrial citrate synthase, effects of citrate, iron, and pH, overview [Lin 2008]; C381A (site-directed mutagenesis) [Ben-Menachem 2011]; C447A (site-directed mutagenesis) [Ben-Menachem 2011]; H170A (site-directed mutagenesis) [Ben-Menachem 2011]; construction of diverse deletion mutants of aconitase, overview. Deletion of six C-terminal amino acids does not eliminate enzymatic activity but abolishes dual targeting [Ben-Menachem 2011]
Cloning in Saccharomyces cerevisiae: expression in Escherichia coli [Gupta 2006]; expression in Bacillus subtilis [Serio 2006b]; the recombinant yeast mitochondrial aconitase is expressed in Escherichia coli as soluble, biologically active enzyme [Gupta 2010]; yeast mitochondrial aconitase is expressed in Escherichia coli by cultivation in a bioreactor at different temperatures. Chaperones GroEL and GroES are co-expressed [Gupta 2009]; expression of wild-type enzyme and diverse pount and deletion mutants [Ben-Menachem 2011]
Purification in Saccharomyces cerevisiae: using column chromatography [Gupta 2010, Gupta 2009]
Application in Saccharomyces cerevisiae: synthesis (overexpression of enzyme in Escherichia coli. Presence of co-expressed GroEL reduces the aconitase over-expression drastically, however, exogenous GroEL and GroES together compensate this reduction. For over-expressing cells, growth-rate decreases by 30% at 25°C, however, in presence of co-expressed GroEL and GroES the growth rate of aconitase producing cells is enhanced by 30% at 37°C) [Gupta 2006]; biotechnology molecular chaperones GroEL/GroES are co-expressed with soluble, biologically active recombinant aconitase in Escherichia coli by cultivation in a bioreactor at different temperatures under optimized conditions. The yield of functional aconitase is enhanced, either in presence of co-expressed GroEL/ES or at low temperature cultivation. The outcome from the chaperone assisted folding of aconitase is more pronounced at lower temperature [Gupta 2009]
pH Optimum in Saccharomyces cerevisiae: 8 assay at [Gupta 2010, Gupta 2009]
Natural substrates and products in Bacillus subtilis: bifunctional protein, showing aconitase activity in presence of iron and RNA binding activity when cells are iron-deprived [Alen 1999]; aconitase binds bound to the citrate synthase 5' leader RNA in vitro [Pechter 2013]; (Z)-2-methylaconitate -> 2-methylisocitrate (the enzyme is involved in the methylcitric acid cycle) [Reddick 2017]
Substrates and products in Bacillus subtilis: citrate <=> cis-aconitate + H2O [Pickworth Glusker 1971]; amino acid residues Arg741 and Gln745 play great role in the aconitase function [Gao 2011]; (Z)-2-methylaconitate + H2O -> 2-methylisocitrate [Reddick 2017]
Cofactors in Bacillus subtilis: iron-sulfur centre [Reddick 2017]
Inhibitors (-) in Bacillus subtilis: 1,10-phenanthroline (noncompetitive) [Pickworth Glusker 1971]; 2,2'-dipyridyl (noncompetitive) [Pickworth Glusker 1971]; alpha-picolinic acid (noncompetitive) [Pickworth Glusker 1971]; Quinaldic acid (noncompetitive) [Pickworth Glusker 1971]
KM in Bacillus subtilis: 1.7 mM for citrate [Pickworth Glusker 1971]
Function in Bacillus subtilis: physiological function (aconitase is a bifunctional enzyme, which can not only interconvert citrate and isocitrate, but also has the RNA binding function similar to the eukaryotic protein IRP-1, iron regulatory protein 1) [Gao 2011]; physiological function (aconitase directly regulates citrate synthase production by interacting with the citZ transcript) [Pechter 2013]; metabolism (the enzyme is involved in the methylcitric acid cycle) [Reddick 2017]
Variants in Bacillus subtilis: C517A (enzymatically inactive mutant enzyme that still binds iron responsive elements) [Alen 1999]; R740E/Q744E/F661L/I809T/V852A (sixfold increase in specific activity compared to wild-type. Mutant strain is defective in sporulation, affecting the expression of deltaK-dependent genes. Accumulation of transcriptional activator GerE mRNa and protein is delayed in the mutant) [Serio 2006a]; R741E/Q745E (site-directed mutagenesis, the mutant strain exhibits an increased enzymatic activity of aconitase comparing to that of the wild-type strain, because the aconitase protein expression level is significantly increased in the mutant strain) [Gao 2011]; C450S (mutant is enzymatically inactive, glutamate auxotroph and accumulates citrate. Mutant strain exhibits overexpression of the citB promoter and accumulates high levels of aconitase protein. Mutant strain exhibits increased levels of citrate synthase protein. Mutant enzyme does not bind to the citrate synthase 5' leader RNA in vitro) [Pechter 2013]; R741E (mutant is designed to be defective in RNA binding. Mutant strain is glutamate prototroph and accumulates citrate. Mutant strain exhibits overexpression of the citB promoter and accumulates high levels of aconitase protein. Mutant strain exhibits increased levels of citrate synthase protein. Mutant enzyme does not bind to the citrate synthase 5' leader RNA in vitro) [Pechter 2013]
Subunits in Bacillus subtilis: monomer (1 * 120000, SDS-PAGE) [Dingman 1987]; enzyme binds to the 3 untranslated region of transcriptional activator GerE mRNA in in vitro gel shift assays [Serio 2006a]
Molecular weight in Bacillus subtilis: 120000 Da (1 * 120000, SDS-PAGE) [Dingman 1987]; 150000 Da (gel filtration) [Dingman 1987]
pH optimum in Bacillus subtilis: 8 (assay at) [Gao 2011]; 7.5 (assay at) [Reddick 2017]
Temperature optimum in Bacillus subtilis: 25 °C (assay at) [Reddick 2017]
Cloning in Bacillus subtilis: expression of wild-type and mutant enzymes in Escherichia coli strain DH5alpha, and in Bacillus subtilis strains GWH1025 and GWH1026, respectively [Gao 2011]; expression in Escherichia coli BL21(DE3) [Reddick 2017]
Natural substrates and products in Yarrowia lipolytica: inductively formed in presence of fluoroacetate [Suzuki 1975a, Suzuki 1975b]; inductively formed in presence of fluorocitrate [Suzuki 1975b]; cis-aconitate + H2O -> isocitrate [Holz 2009]; citrate -> cis-aconitate + H2O [Holz 2009]
Substrates and products in Yarrowia lipolytica: isocitrate -> cis-aconitate + H2O [Suzuki 1975a, Suzuki 1973]
Metals and ions in Yarrowia lipolytica: Iron (contains 2.1 mol of iron per mol of enzyme) [Suzuki 1975a]; Iron (contains 2 gatoms of non-heme iron per mol of enzyme) [Suzuki 1976, Suzuki 1973]
Inhibitors (-) in Yarrowia lipolytica: PCMB [Suzuki 1976]; Sodium mersalyl [Suzuki 1976]; Urea [Suzuki 1976]
Specific activity in Yarrowia lipolytica: 100 µmol/min/mg [Suzuki 1973]
Source tissue in Yarrowia lipolytica: the carbon source, e.g. glucose, sucrose, glycerol, or sunflower oil, influences the citrate/isocitrate ratio in the cells, overview [Holz 2009]
Molecular weight in Yarrowia lipolytica: 68500 Da (equilibrium sedimentation) [Suzuki 1975a, Suzuki 1973]
pH optimum in Yarrowia lipolytica: 8 [Suzuki 1975a, Suzuki 1973]
Temperature optimum in Yarrowia lipolytica: 55 °C [Suzuki 1975a, Suzuki 1973]
Thermal stability in Yarrowia lipolytica: 50 °C (30 min, stable) [Suzuki 1975a]; 60 °C (10 min, complete inactivation) [Suzuki 1975a]; 45 °C (complete inactivation after 20 min without fluorocitrate, stable in presence of fluorocitrate 0.05 mM, 40% loss of activity in presence of 20 mM citrate) [Suzuki 1975b]
Stability in Yarrowia lipolytica: fluorocitrate stabilizes against heat inactivation [Suzuki 1975b]
Storage in Yarrowia lipolytica: 4°C, 24 h, pH 5.5-9.0, stable [Suzuki 1975a]
Cloning in Yarrowia lipolytica: gene ACO1, overexpression in strain H222, high-level expression of ACO in the ACO1 multicopy integrative transformant results in a shift of the citric acid/isocitric acid product pattern into the direction of isocitric acid [Holz 2009]
Substrates and products in Salmonella enterica subsp. enterica serovar Typhimurium: cis-aconitate + H2O -> isocitrate [Baothman 2013]; citrate -> cis-aconitate + H2O [Baothman 2013]; isocitrate -> cis-aconitate + H2O [Baothman 2013]
KM in Salmonella enterica subsp. enterica serovar Typhimurium: 0.2 mM for cis-aconitate (pH 8, 25°C, Lineweaver-Burk method) [Baothman 2013]; 0.9 mM for isocitrate (pH 8, 25°C, Lineweaver-Burk method) [Baothman 2013]; 5.3 mM for citrate (pH 8, 25°C, Lineweaver-Burk method) [Baothman 2013]
kcat in Salmonella enterica subsp. enterica serovar Typhimurium: 1.1 s-1 for isocitrate (pH 8, 25°C, Lineweaver-Burk method) [Baothman 2013]; 5.2 s-1 for cis-aconitate (pH 8, 25°C, Lineweaver-Burk method) [Baothman 2013]; 5.3 s-1 for citrate (pH 8, 25°C, Lineweaver-Burk method) [Baothman 2013]
kcat/KM in Salmonella enterica subsp. enterica serovar Typhimurium: 1 mM-1 s-1 for citrate (pH 8, 25°C, Lineweaver-Burk method) [Baothman 2013]; 1.2 mM-1 s-1 for isocitrate (pH 8, 25°C, Lineweaver-Burk method) [Baothman 2013]; 26 mM-1 s-1 for cis-aconitate (pH 8, 25°C, Lineweaver-Burk method) [Baothman 2013]
Function in Salmonella enterica subsp. enterica serovar Typhimurium: malfunction (acnA expression is enhanced in an acnB mutant) [Baothman 2013]
Expression in Salmonella enterica subsp. enterica serovar Typhimurium: down-regulated (expression of acnA is repressed by the presence of acnB) [Baothman 2013]; promoter fusion experiments show that acnA expression is regulated by the cyclic-AMP receptor protein, the fumarate nitrate reduction regulator, the ferric uptake regulator and the superoxide response protein [Baothman 2013]; up-regulated (acnA expression is enhanced in an acnB mutant) [Baothman 2013]
Subunits in Salmonella enterica subsp. enterica serovar Typhimurium: monomer (gel filtration) [Baothman 2013]
pH optimum in Salmonella enterica subsp. enterica serovar Typhimurium: 8 (assay at) [Baothman 2013]
Temperature optimum in Salmonella enterica subsp. enterica serovar Typhimurium: 25 °C (assay at) [Baothman 2013]
Cloning in Salmonella enterica subsp. enterica serovar Typhimurium: expressed in Escherichia coli [Baothman 2013]
Purification in Salmonella enterica subsp. enterica serovar Typhimurium: using Ni-NTA chromatography [Baothman 2013]
Natural substrates and products in Corynebacterium glutamicum: citrate <=> cis-aconitate + H2O [Baumgart 2011]
Substrates and products in Corynebacterium glutamicum: isocitrate <=> cis-aconitate + H2O [Baumgart 2011]
KM in Corynebacterium glutamicum: Michaelis-Menten kinetics [Baumgart 2011]; 0.0185 mM for cis-aconitate (pH 8.0, 30°C) [Baumgart 2011]; 0.48 mM for citrate (pH 8.0, 30°C) [Baumgart 2011]; 0.552 mM for isocitrate (pH 8.0, 30°C) [Baumgart 2011]
Specific activity in Corynebacterium glutamicum: 0.206 µmol/min/mg (dehydration of citrate to cis-aconitate, pH 8.0, 30°C) [Baumgart 2011]; 0.266 µmol/min/mg (dehydration of isocitrate to cis-aconitate, pH 8.0, 30°C) [Baumgart 2011]; 0.433 µmol/min/mg (reverse reaction, hydration of citrate or isocitrate, pH 8.0, 30°C) [Baumgart 2011]
Source tissue in Corynebacterium glutamicum: culture condition:glucose-grown cell [Baumgart 2011]
Subunits in Corynebacterium glutamicum: monomer (1 * 104800, recombinant N-terminally His-tagged aconitase, sequence calculation, 1 * 102300, recombinant aconitase with an additional Gly at the C-terminus, sequence calculation) [Baumgart 2011]
Molecular weight in Corynebacterium glutamicum: 102300 Da (1 * 104800, recombinant N-terminally His-tagged aconitase, sequence calculation, 1 * 102300, recombinant aconitase with an additional Gly at the C-terminus, sequence calculation) [Baumgart 2011]; 114000 Da (recombinant N-terminally His-tagged aconitase, gel filtration) [Baumgart 2011]; 122000 Da (recombinant aconitase with an additional Gly at the C-terminus, gel filtration) [Baumgart 2011]
pH optimum in Corynebacterium glutamicum: 7.5-7.75 [Baumgart 2011]
pH range in Corynebacterium glutamicum: 5-10 [Baumgart 2011]
Temperature optimum in Corynebacterium glutamicum: 50 °C [Baumgart 2011]
Temperature range in Corynebacterium glutamicum: 20-65 °C [Baumgart 2011]
Cloning in Corynebacterium glutamicum: expression of N-terminally His-tagged aconitase in Escherichia coli strain BL21(DE3), alternative expression method uses overexpression of aconitase from plasmid pTYB2-acn, resulting in an aconitase containing only an additional glycine residue at the C-terminus [Baumgart 2011]
Purification in Corynebacterium glutamicum: recombinant His-tagged aconitase from Escherichia coli strain BL21(DE3) by nickel affinty chromatography and gel filtration, removal of the His tag by factor Xa and further purification, or purification of recombinant aconitase, expressed from plasmid pTYB2-acn in Escherichia coli, using chitin beads, overview [Baumgart 2011]
Substrates and products in Sulfolobus acidocaldarius: cis-aconitate + H2O -> citrate [Uhrigshardt 2001]; isocitrate -> ? [Uhrigshardt 2001]
Metals and ions in Sulfolobus acidocaldarius: Iron (the enzyme hosts an interconvertible [3Fe-4S] cluster) [Uhrigshardt 2001]
Inhibitors (-) in Sulfolobus acidocaldarius: Fluorocitrate [Uhrigshardt 2001]; trans-aconitate [Uhrigshardt 2001]; tricarballylate [Uhrigshardt 2001]
KM in Sulfolobus acidocaldarius: 0.108 mM for cis-aconitate (pH 8.4, 75°C) [Uhrigshardt 2001]; 0.37 mM for isocitrate (pH 8.4, 75°C) [Uhrigshardt 2001]; 2.9 mM for citrate (pH 8.4, 75°C) [Uhrigshardt 2001]
Specific activity in Sulfolobus acidocaldarius: 55 µmol/min/mg [Uhrigshardt 2001]
Localisation in Sulfolobus acidocaldarius: cytosol [Uhrigshardt 2001]
Subunits in Sulfolobus acidocaldarius: x * 96000, SDS-PAGE [Uhrigshardt 2001]
Molecular weight in Sulfolobus acidocaldarius: 96000 Da (x * 96000, SDS-PAGE) [Uhrigshardt 2001]; 145000 Da (gel filtration) [Uhrigshardt 2001]
pH optimum in Sulfolobus acidocaldarius: 7.4 [Uhrigshardt 2001]
pH range in Sulfolobus acidocaldarius: 6.4-8.2 (pH 6.4: about 60% of maximal activity, pH 8.2: about 75% of maximal activity) [Uhrigshardt 2001]
Temperature optimum in Sulfolobus acidocaldarius: 75 °C [Uhrigshardt 2001]
Temperature range in Sulfolobus acidocaldarius: 50-90 °C (50°C: about 40% of maximal activity, 90°C: about 45% of maximal activity) [Uhrigshardt 2001]
Thermal stability in Sulfolobus acidocaldarius: 80 °C (1 h, stable) [Uhrigshardt 2001]; 95 °C (half-life: 14 min) [Uhrigshardt 2001]
Oxidation stability in Sulfolobus acidocaldarius: high oxygen sensitivity [Uhrigshardt 2001]
Substrates and products in Bacillus cereus: citrate -> isocitrate [Agrawal 1976b]; isocitrate -> citrate [Agrawal 1976b, Agrawal 1975]
Inhibitors (-) in Bacillus cereus: ethyl picolinate (isoenzyme is inhibited, isoenzyme I is less or not sensitive) [Agrawal 1976a]
KM in Bacillus cereus: 0.7 mM for isocitrate (isoenzyme II) [Agrawal 1976a]; 1.4 mM for citrate (isoenzyme II) [Agrawal 1976a]; 3.33 mM for isocitrate (isoenzyme I) [Agrawal 1976a]; 10 mM for citrate (isoenzyme I) [Agrawal 1976a]
Molecular weight in Bacillus cereus: 75000-80000 Da (isoenzyme II, gel filtration) [Agrawal 1976a, Agrawal 1976b]; 150000-160000 Da (isoenzyme I, gel filtration) [Agrawal 1976a, Agrawal 1976b]
pH optimum in Bacillus cereus: 7.5 (isoenzyme II) [Agrawal 1976a]; 7.5-8 (isoenzyme I) [Agrawal 1976a]
pH range in Bacillus cereus: 6-9 (pH 6: about 55% of maximal activity, pH 9: about 40% of maximal activity, isoenzyme I. pH 6: about 25% of maximal activity, pH 9: about 75% of maximal activity isoenzyme II) [Agrawal 1976a]
Temperature optimum in Bacillus cereus: 30-35 °C (isoenzyme I) [Agrawal 1976a]; 30 °C (isoenzyme II) [Agrawal 1976a]
Temperature range in Bacillus cereus: 20-40 °C (about 60% of maximal activity at 20°C and at 40°C, isoenzyme I. 20°C: about 40% of maximal activity, 40°C: about 20% of maximal activity, isoenzyme II) [Agrawal 1976a]
Thermal stability in Bacillus cereus: 5 °C (15 h, 50% inactivation, isoenzyme I. 15 h, about 65% loss of activity, isoenzyme II) [Agrawal 1975]; 30 °C (5 h, 50% loss of activity, isoenzyme II. 15 h, 90% loss of activity, isoenzyme I. 15 h, 75% loss of activity, isoenzyme II) [Agrawal 1975]
Purification in Bacillus cereus: partial [Agrawal 1975]

Enzyme: EC 4.2.1.3: aconitate hydratase.
Protein in Zea mays: studied in [Clore 2008, Eprintsev 2015]
Names used in Zea mays: aconitase [Clore 2008]; cytoplasmic aconitase [Clore 2008]; cytoplasmic aconitase/iron regulatory protein 1 homolog [Clore 2008]; Aco1 (mitochondrial isoform) [Eprintsev 2015]; ACO4 (cytosolic isoform) [Eprintsev 2015]
Protein in Saccharomyces cerevisiae: studied in [Pickworth Glusker 1971, Scholze 1983, Regev-Rudzki 2005, Gupta 2006, Serio 2006b, Chen 2007, Gupta 2010, Gupta 2009, Ben-Menachem 2011]; gene aco1 [Lin 2008]; ACO1 (P19414) [Guirola 2014, Ben-Menachem 2018]
Names used in Saccharomyces cerevisiae: Aco1 [Chen 2007, Lin 2008, Ben-Menachem 2011, Guirola 2014]; aconitase [Lin 2008, Gupta 2010, Gupta 2009, Ben-Menachem 2011]
Protein in Bacillus subtilis: studied in [Pickworth Glusker 1971, Dingman 1987, Alen 1999, Pechter 2013]; bifunctional protein, with aconitase activity and RNA binding activity [Serio 2006a]; gene citB [Gao 2011]; citB (P09339) [Reddick 2017]
Names used in Bacillus subtilis: citB [Serio 2006a, Pechter 2013, Reddick 2017]; aconitase [Gao 2011, Pechter 2013]; aconitase/2-methylaconitate hydratase [Reddick 2017]
Protein in Yarrowia lipolytica: studied in [Suzuki 1975a, Suzuki 1976, Gawron 1974]; ATCC 20114 [Suzuki 1973, Suzuki 1975b]; several strains, gene ACO1 [Holz 2009]
Names used in Yarrowia lipolytica: ACO [Holz 2009]; aconitase [Holz 2009]
Protein in Salmonella enterica subsp. enterica serovar Typhimurium: studied in [Pickworth Glusker 1971, Baothman 2013]
Names used in Salmonella enterica subsp. enterica serovar Typhimurium: Acn [Baothman 2013]; aconitase A [Baothman 2013]
Protein in Corynebacterium glutamicum: studied in [Suzuki 1975b, Baumgart 2011]
Names used in Corynebacterium glutamicum: aconitase [Baumgart 2011]
Protein in Sulfolobus acidocaldarius: studied in [Uhrigshardt 2001]
Protein in Bacillus cereus: early aconitase (isoenzyme I) is present in a culture of 5 h age, late aconitase (isoenzyme II) is present in 12 h age [Agrawal 1976a]; early aconitase (isoenzyme I) is present in a culture of 5 h age, late aconitase (isoenzyme II) is present in 12 h age; T [Agrawal 1976b, Agrawal 1975]

References:
[Pickworth Glusker 1971] Pickworth Glusker, J. Aconitase (1971), The Enzymes, 3rd Ed. (Boyer, P. D. , ed. ), 5, 413-439.
[Dingman 1987] Dingman, D.W.; Sonenshein, A.L. Purification of aconitase from Bacillus subtilis and correlation of its N-terminal amino acid sequence with the sequence of the citB gene (1987), J. Bacteriol., 169, 3062-3067.
[Scholze 1983] Scholze, H. Studies on aconitase species from Saccharomyces cerevisiae, porcine and bovine heart, obtained by a modified isolation method (1983), Biochim. Biophys. Acta, 746, 133-137.
[Agrawal 1976a] Agrawal, P.K.; Garg, G.K.; Gollakota, K.G. Studies on two isozymes of aconitase from Bacillus cereus T. III. Enzymatic properties (1976), Biochem. Biophys. Res. Commun., 70, 987-996.
[Agrawal 1976b] Agrawal, P.K.; Garg, G.K.; Gollakota, K.G. Studies on two isozymes of aconitase from Bacillus cereus T. II. Further evidence on two distinct activities (1976), Biochem. Biophys. Res. Commun., 70, 979-986.
[Agrawal 1975] Agrawal, P.K.; Garg, G.K.; Gollakota, K.G. Studies on two isozymes of aconitase from Bacillus cereus T. I. Partial purification and stability (1975), Biochem. Biophys. Res. Commun., 67, 645-652.
[Suzuki 1975a] Suzuki, T.; Yamazaki, O.; Nara, K.; Akiyama, S.; Nakao, Y.; Fukuda, H. The aconitase of yeast. II. Crystallization and general properties of yeast aconitase (1975), J. Biochem., 77, 367-372.
[Suzuki 1976] Suzuki, T.; Akiyama, S.; Fujimoto, S.; Ishikawa, M.; Nakao, Y.; Fukuda, H. The aconitase of yeast. IV. Studies on iron and sulfur in yeast aconitase (1976), J. Biochem., 80, 799-804.
[Gawron 1974] Gawron, O.; Kennedy, M.C.; Rauner, R.A. Properties of pig heart aconitase (1974), Biochem. J., 143, 717-722.
[Suzuki 1973] Suzuki, T.; Yamazaki, O.; Nara, K.; Akiyama, S.; Nakao, Y.; Fukuda, H. Crystallization and reconstitution of yeast aconitase (1973), Agric. Biol. Chem., 37, 2211-2212.
[Suzuki 1975b] Suzuki, T.; Akiyama, S.; Yamazaki, O.; Nara, K.; Nakao, Y.; Fukuda, H. Induction and stabilization of yeast aconitase activity by fluorocitrate (1975), Agric. Biol. Chem., 39, 97-103.
[Uhrigshardt 2001] Uhrigshardt, H.; Walden, M.; John, H.; Anemuller, S. Purification and characterization of the first archaeal aconitase from the thermoacidophilic Sulfolobus acidocaldarius (2001), Eur. J. Biochem., 268, 1760-1771.
[Alen 1999] Alen, C.; Sonenshein, A.L. Bacillus subtilis aconitase is an RNA-binding protein (1999), Proc. Natl. Acad. Sci. USA, 96, 10412-10417.
[Regev-Rudzki 2005] Regev-Rudzki, N.; Karniely, S.; Ben-Haim, N.N.; Pines, O. Yeast aconitase in two locations and two metabolic pathways: seeing small amounts is believing (2005), Mol. Biol. Cell, 16, 4163-4171.
[Gupta 2006] Gupta, P.; Aggarwal, N.; Batra, P.; Mishra, S.; Chaudhuri, T.K. Co-expression of chaperonin GroEL/GroES enhances in vivo folding of yeast mitochondrial aconitase and alters the growth characteristics of Escherichia coli (2006), Int. J. Biochem. Cell Biol., 38, 1975-1985.
[Serio 2006a] Serio, A.W.; Pechter, K.B.; Sonenshein, A.L. Bacillus subtilis aconitase is required for efficient late-sporulation gene expression (2006), J. Bacteriol., 188, 6396-6405.
[Serio 2006b] Serio, A.W.; Sonenshein, A.L. Expression of yeast mitochondrial aconitase in Bacillus subtilis (2006), J. Bacteriol., 188, 6406-6410.
[Chen 2007] Chen, X.J.; Wang, X.; Butow, R.A. Yeast aconitase binds and provides metabolically coupled protection to mitochondrial DNA (2007), Proc. Natl. Acad. Sci. USA, 104, 13738-13743.
[Lin 2008] Lin, A.P.; Hakala, K.W.; Weintraub, S.T.; McAlister-Henn, L. Suppression of metabolic defects of yeast isocitrate dehydrogenase and aconitase mutants by loss of citrate synthase (2008), Arch. Biochem. Biophys., 474, 205-212.
[Holz 2009] Holz, M.; Foerster, A.; Mauersberger, S.; Barth, G. Aconitase overexpression changes the product ratio of citric acid production by Yarrowia lipolytica (2009), Appl. Microbiol. Biotechnol., 81, 1087-1096.
[Clore 2008] Clore, A.M.; Doore, S.M.; Tinnirello, S.M. Increased levels of reactive oxygen species and expression of a cytoplasmic aconitase/iron regulatory protein 1 homology during the early response of maize pulvini to gravistimulation (2008), Plant Cell Environ., 31, 144-158.
[Gupta 2010] Gupta, P.; Mishra, S.; Chaudhuri, T.K. Reduced stability and enhanced surface hydrophobicity drive the binding of apo-aconitase with GroEL during chaperone assisted refolding (2010), Int. J. Biochem. Cell Biol., 42, 683-692.
[Gupta 2009] Gupta, P.; Ghosalkar, A.; Mishra, S.; Chaudhuri, T.K. Enhancement of over expression and chaperone assisted yield of folded recombinant aconitase in Escherichia coli in bioreactor cultures (2009), J. Biosci. Bioeng., 107, 102-107.
[Baumgart 2011] Baumgart, M.; Bott, M. Biochemical characterisation of aconitase from Corynebacterium glutamicum (2011), J. Biotechnol., 154, 163-170.
[Ben-Menachem 2011] Ben-Menachem, R.; Regev-Rudzki, N.; Pines, O. The aconitase C-terminal domain is an independent dual targeting element (2011), J. Mol. Biol., 409, 113-123.
[Gao 2011] Gao, W.; Dai, S.; Liu, Q.; Xu, H.; Bai, Y.; Qiao, M. Effect of site-directed mutagenesis of citB on the expression and activity of Bacillus subtilis aconitase (2011), Mikrobiologiia, 79, 774-778.
[Pechter 2013] Pechter, K.B.; Meyer, F.M.; Serio, A.W.; Stuelke, J.; Sonenshein, A.L. Two roles for aconitase in the regulation of tricarboxylic acid branch gene expression in Bacillus subtilis (2013), J. Bacteriol., 195, 1525-1537.
[Baothman 2013] Baothman, O.A.; Rolfe, M.D.; Green, J. Characterization of Salmonella enterica serovar Typhimurium aconitase A (2013), Microbiology, 159, 1209-1216.
[Reddick 2017] Reddick, J.J.; Sirkisoon, S.; Dahal, R.A.; Hardesty, G.; Hage, N.E.; Booth, W.T.; Quattlebaum, A.L.; Mills, S.N.; Meadows, V.G.; Adams, S.L.H.; Doyle, J.S.; Kiel, B.E. First biochemical characterization of a methylcitric acid cycle from Bacillus subtilis strain 168 (2017), Biochemistry, 56, 5698-5711 .
[Eprintsev 2015] Eprintsev, A.T.; Fedorin, D.N.; Nikitina, M.V.; Igamberdiev, A.U. Expression and properties of the mitochondrial and cytosolic forms of aconitase in maize scutellum (2015), J. Plant Physiol., 181, 14-19 .
[Guirola 2014] Guirola, M.; Jimenez-Marti, E.; Atrian, S. On the molecular relationships between high-zinc tolerance and aconitase (Aco1) in Saccharomyces cerevisiae (2014), Metallomics, 6, 634-645 .
[Ben-Menachem 2018] Ben-Menachem, R.; Wang, K.; Marcu, O.; Yu, Z.; Lim, T.K.; Lin, Q.; Schueler-Furman, O.; Pines, O. Yeast aconitase mitochondrial import is modulated by interactions of its C and N terminal domains and Ssa1/2 (Hsp70) (2018), Sci. Rep., 8, 5903 .